Equation: N(6)-[(R)-dihydrolipoyl]-L-lysyl-[protein] + 2-methylpropanoyl-CoA = N(6)-[(R)-S(8)-2-methylpropanoyldihydrolipoyl]-L-lysyl-[protein] + CoA
Left side:
- N(6)-[(R)-dihydrolipoyl]-L-lysyl-[protein]: GENERIC:10475; reactive part N(6)-[(R)-dihydrolipoyl]-L-lysine residue (CHEBI:83100)
- 2-methylpropanoyl-CoA [isobutyryl-CoA(4−)]: CHEBI:57338; formula C25H38N7O17P3S, charge -4; SMILES CC(C)C(=O)SCCNC(=O)CCNC(=O)[C@H](O)C(C)(C)COP(=O)([O-])OP(=O)([O-])OC[C@H]1O[C@@H](n2cnc3c(N)ncnc32)[C@H](O)[C@@H]1OP(=O)([O-])[O-]
Right side:
- N(6)-[(R)-S(8)-2-methylpropanoyldihydrolipoyl]-L-lysyl-[protein]: GENERIC:10497; reactive part N(6)-[(R)-S(8)-2-methylpropanoyldihydrolipoyl]-L-lysine residue (CHEBI:83142)
- CoA [coenzyme A(4−)]: CHEBI:57287; formula C21H32N7O16P3S, charge -4; SMILES CC(C)(COP(=O)([O-])OP(=O)([O-])OC[C@H]1O[C@@H](n2cnc3c(N)ncnc32)[C@H](O)[C@@H]1OP(=O)([O-])[O-])[C@@H](O)C(=O)NCCC(=O)NCCS
Reaction SMILES (left to right): *N[C@@H](CCCCNC(=O)CCCC[C@@H](S)CCS)C(*)=O.CC(C)C(=O)SCCNC(=O)CCNC(=O)[C@H](O)C(C)(C)COP(=O)([O-])OP(=O)([O-])OC[C@H]1O[C@@H](N2C=NC3=C2N=CN=C3N)[C@H](O)[C@@H]1OP(=O)([O-])[O-]>>*N[C@@H](CCCCNC(=O)CCCC[C@@H](S)CCSC(=O)C(C)C)C(*)=O.CC(C)(COP(=O)([O-])OP(=O)([O-])OC[C@H]1O[C@@H](N2C=NC3=C2N=CN=C3N)[C@H](O)[C@@H]1OP(=O)([O-])[O-])[C@@H](O)C(=O)NCCC(=O)NCCS
Status: approved, chemically balanced.

Enzymes curated in Swiss-Prot (9 proteins, 9 organisms):
- Bos taurus (Bovine): DBT (P11181; physiological direction right-to-left; experimental; PMID:283398)
- Arabidopsis thaliana (Mouse-ear cress): BCE2 (Q9M7Z1)
- Bacillus subtilis (strain 168): bfmBB (P37942; physiological direction right-to-left; curator inference; PMID:4308861)
- Caenorhabditis elegans: dbt-1 (Q23571; physiological direction right-to-left; by similarity)
- Homo sapiens (Human): DBT (P11182; physiological direction right-to-left; by similarity)
- Mus musculus (Mouse): Dbt (P53395; physiological direction right-to-left; by similarity)
- Mycobacterium tuberculosis (strain ATCC 25618 / H37Rv): bkdC (O06159; physiological direction right-to-left; curator inference; PMID:21238944)
- Pseudomonas aeruginosa (strain ATCC 15692 / DSM 22644 / CIP 104116 / JCM 14847 / LMG 12228 / 1C / PRS 101 / PAO1): bkdB (Q9I1M0; physiological direction right-to-left; by similarity)
- Pseudomonas putida (Arthrobacter siderocapsulatus): bkdB (P09062; physiological direction right-to-left; by similarity)

Literature: PMID:6746648, PMID:10966480, PMID:773366

Enzyme classification: EC 2.3.1.168, dihydrolipoyllysine-residue (2-methylpropanoyl)transferase
Gene Ontology function: GO:0043754 dihydrolipoamide branched chain acyltransferase activity
Cross-references: MetaCyc 2.3.1.168-RXN; KEGG R02662
Rhea entry RHEA:18865.
